POLR1C: innate immunity interactions
Curated in InnateDB. Organism: Homo sapiens.

- Complex of 13 interactors (physical association). tandem affinity purification, kidney cell line, PMID 19631370